2-nitrofluorene
Cavia porcellus, Comparative Toxicogenomics Database, MeSH C019499

Interactions in context:
- XDH protein results in increased reduction of 2-nitrofluorene (PMID 15932950)
